3' end cleaved, ligated exon containing complex (3' end cleaved, ligated exon containing complex [nucleoplasm])
Signalling relations curated in SPIKE. Organism: Homo sapiens.
Generated from Reactome _3__end_cleaved__ligated_exon_containing_complex__nucleoplasm_1. Matched to Reactome CPSF:capped intronless pre-mRNA:CBC complex [nucleoplasm]

Complex with members: U2AF2, CPSF, Cap Binding Complex (CBC), DHX38, EJC complex, PAPOLA, SRSF6, SRSF11, SRSF1, SRSF7, SRSF5, SRSF2, SRSF4, U2AF1, PABPN1, SRSF9, CDC40, SRSF3
Member of: CstF:CPSF:capped intronless pre-mRNA:CBC complex (complex)